# Ternary complex (ACTN4, CAMK2A, LRRC7)

Organism: Homo sapiens
Source: CORUM
Cell line: in vitro
Purification: coimmunoprecipitation; far western blotting; two hybrid array
Reference: PMID 11160423

proteins expressed from a human brain cDNA library

Subunits (3):
- LRRC7 (leucine rich repeat containing 7): Leucine-rich repeat-containing protein 7
- ACTN4 (actinin alpha 4): Alpha-actinin-4
- CAMK2A (calcium/calmodulin dependent protein kinase II alpha): Calcium/calmodulin-dependent protein kinase type II subunit alpha

Functions: cell adhesion; synaptic membrane adhesion
